Category: MAP kinase phosphatases
Organism: Homo sapiens
Source: HGNC, mainclass

Members (11):
- DUSP1, DUSP10, DUSP16, DUSP2, DUSP4, DUSP5, DUSP6, DUSP7, DUSP8, DUSP9, STYXL1